Biotin biosynthesis in Xanthomonas oryzae pv. oryzae (strain MAFF 311018)

Class: Cofactor biosynthesis

Member: 8-amino-7-oxononanoate synthase, gene bioF (XOO0420), UniProt Q2P8F2, EC 2.3.1.47
  6-carboxyhexanoyl-[ACP] + L-alanine + H(+) = (8S)-8-amino-7-oxononanoate + holo-[ACP] + CO2 [RHEA:42288]
  Cofactors: pyridoxal 5'-phosphate
  Evidence for the pathway: by sequence model
Member: Pimeloyl-[acyl-carrier protein] methyl ester esterase, gene bioH (XOO0215), UniProt Q2P907, EC 3.1.1.85
  6-carboxyhexanoyl-[ACP] methyl ester + H2O = 6-carboxyhexanoyl-[ACP] + methanol + H(+) [RHEA:42700]
  Location: Cytoplasm
  Function: The physiological role of BioH is to remove the methyl group introduced by BioC when the pimeloyl moiety is complete. It allows to synthesize pimeloyl-ACP via the fatty acid synthetic pathway through the hydrolysis of the ester bonds of pimeloyl-ACP esters.
  Evidence for the pathway: by sequence model

Sub-pathway: biotin from 7,8-diaminononanoate
Step 1 of 2: ATP-dependent dethiobiotin synthetase BioD, gene bioD (XOO0697), UniProt Q2P7M5, EC 6.3.3.3
  (7R,8S)-7,8-diammoniononanoate + CO2 + ATP = (4R,5S)-dethiobiotin + ADP + phosphate + 3 H(+) [RHEA:15805]
  Cofactors: Mg(2+)
  Location: Cytoplasm
  Function: Catalyzes a mechanistically unusual reaction, the ATP-dependent insertion of CO2 between the N7 and N8 nitrogen atoms of 7,8-diaminopelargonic acid (DAPA, also called 7,8-diammoniononanoate) to form a ureido ring.
  Evidence for the pathway: by sequence model
Step 2 of 2: Biotin synthase, gene bioB (XOO0419), UniProt Q2P8F3, EC 2.8.1.6
  (4R,5S)-dethiobiotin + (sulfur carrier)-SH + 2 reduced [2Fe-2S]-[ferredoxin] + 2 S-adenosyl-L-methionine = (sulfur carrier)-H + biotin + 2 5'-deoxyadenosine + 2 L-methionine + 2 oxidized [2Fe-2S]-[ferredoxin] [RHEA:22060]
  Cofactors: [4Fe-4S] cluster, [2Fe-2S] cluster
  Function: Catalyzes the conversion of dethiobiotin (DTB) to biotin by the insertion of a sulfur atom into dethiobiotin via a radical-based mechanism.
  Evidence for the pathway: by sequence model
